EC 1.1.3.15: (S)-2-hydroxy-acid oxidase

Reaction catalysed:
- a (2S)-2-hydroxycarboxylate + O2 = a 2-oxocarboxylate + H2O2
Other names: glycolate oxidase; hydroxy-acid oxidase A; hydroxy-acid oxidase B
Comments:
- Exists as two major isoenzymes; the A form preferentially oxidizes short-chain aliphatic hydroxy acids; the B form preferentially oxidizes long-chain and aromatic hydroxy acids.
- The rat isoenzyme B also acts as EC 1.4.3.2.
- Formerly EC 1.1.3.1.
Class: Oxidoreductases (EC 1.-.-.-) > Acting on the CH-OH group of donors (EC 1.1.-.-) > With oxygen as acceptor (EC 1.1.3.-)
Rhea reactions: a (2S)-2-hydroxycarboxylate + O2 = a 2-oxocarboxylate + H2O2 (RHEA:16789); glycolate + O2 = glyoxylate + H2O2 (RHEA:25311)
Cofactors recorded on its proteins: FMN (29)
Pathways recorded on its proteins:
- Photosynthesis; photorespiration; glycine from 2-phosphoglycolate (13)
- Lipid metabolism; fatty acid metabolism (6)
- Amino-acid biosynthesis; glycine biosynthesis (3)

Swiss-Prot proteins (29 in 14 organisms):
- Alicycliphilus denitrificans (strain DSM 14773 / CIP 107495 / K601): Alide2_0580 (F4G5A4)
- Arabidopsis thaliana (Mouse-ear cress): GLO1 (Q9LRR9), GLO2 (Q9LRS0), GLO5 (O49506), GLO4 (Q9LJH5), GLO3 (Q24JJ8)
- Bos taurus (Bovine): HAO2 (Q3ZBW2)
- Dictyostelium discoideum (Social amoeba): haox (Q54E41)
- Homo sapiens (Human): HAO1 (Q9UJM8), HAO2 (Q9NYQ3)
- Lactobacillus jensenii: F6H94_08130 (A0A5N1I561)
- Lysinibacillus sphaericus (strain C3-41): Bsph_0911 (B1HZY7)
- Mus musculus (Mouse): Hao1 (Q9WU19), Hao2 (Q9NYQ2)
- Oryza sativa subsp. indica (Rice): GLO1 (B8AKX6), GLO2 (Q01KC2), GLO3 (B8AUI3), GLO5 (B8B7C5), GLO4 (B8B8K5)
- Oryza sativa subsp. japonica (Rice): GLO1 (Q10CE4), GLO2 (Q7XPR4), GLO3 (Q7FAS1), GLO5 (Q6YT73), GLO4 (Q8H3I4)
- Rattus norvegicus (Rat): Hao1 (B0BNF9), Hao2 (Q07523)
- Roseobacter sp. (strain GAI101): RGAI101_4115 (B7RR92)
- Spinacia oleracea (Spinach): P05414
- Zea mays (Maize): GO1 (A0A3L6E0R4)
